SSH1 (Homo sapiens): relations recorded in Comparative Toxicogenomics Database
Gene-to-gene relations here were derived automatically, often by joining two papers through a shared chemical. They need not mean that one gene acts on the other.

SSH1 has its expression controlled by ESR2 [PMID 19059307]; PPARA [PMID 19710929]; TGFB1 [PMID 30165855].
SSH1 has its state changed by AQP7 [PMID 11972053, 32406909]; AQP9 [PMID 11972053, 19341753, 32406909]; AS3MT [PMID 28537708, 32406909]; CTSL [PMID 23968587, 32406909]; GSTO1 [PMID 16930657, 32406909]; PNP [PMID 12928150, 19248796, 32406909]; SLCO1B1 [PMID 16479312, 32406909].
SSH1 is affected by (-)-epigallocatechin 3-gallate [PMID 22079256]; 17beta-estradiol [PMID 30165855]; 2,3,7,8-tetrachlorodibenzodioxine [PMID 23152189, 26159488, 33387578]; Arsenic [PMID 18414638]; CGP 52608 [PMID 28238834]; FR900359 [PMID 37730182]; aflatoxin B1 [PMID 27153756, 30157460]; aristolochic acid A [PMID 33212167]; arsenite(3-) [PMID 32406909]; benzo[a]pyrene [PMID 27901495, 30157460]; benzo[a]pyrene diol epoxide I [PMID 19150397, 20018196]; beta-naphthoflavone [PMID 32858204]; bis(2-ethylhexyl) phthalate [PMID 31163220]; bisphenol A [PMID 31601247]; butanal [PMID 26079696]; caffeine [PMID 35688186]; calcitriol [PMID 16002434]; carbamazepine [PMID 25979313]; cobalt dichloride [PMID 19320972, 19376846]; copper(II) sulfate [PMID 19549813]; dicrotophos [PMID 28302478]; doxorubicin [PMID 29803840]; endosulfan [PMID 26159488]; ethyl methanesulfonate [PMID 23649840]; flame retardant [PMID 27219277].
SSH1 is affected by lead(0) [PMID 31636367]; methylmercury chloride [PMID 28001369]; nickel atom [PMID 24768652, 25583101]; paracetamol [PMID 29067470]; pirinixic acid [PMID 19710929]; potassium chromate [PMID 22079256]; raloxifene hydrochloride [PMID 19059307]; tamoxifen [PMID 19059307]; valproic acid [PMID 24935251, 28001369, 29154799].
SSH1 is in a complex with G3BP1; RORA.